Automatic matches of the figure's words to Homo sapiens gene names (unchecked): ATF1, MAP2K3, MAP2K4, MAPK14, MAPK13, MAPK9, MAP2K7, MAPK12, MAPK10, TNFSF14, MAPK3, GPD1, MAPK8, MAPK11, MAP2K6, MAPK1, MAP2K5

Caption: A model for the role of Win1 in controlling the fission yeast stress-activated Sty1 MAPK. We propose that Win1 controls the activity of Wis1 MAPKK in parallel with the Wak1 MAPKKK and that the Mcs4 response regulator acts upstream of both Wak1 and Win1. We also tentatively suggest that the Wis1 MAPKK may be controlled by an additional Wak1- and Win1-independent pathway.
Paper: The Win1 Mitotic Regulator Is a Component of the Fission Yeast Stress-activated Sty1 MAPK Pathway. Jia-Ching Shieh, et al. Mol Biol Cell. 1998 Feb;9(2):311-322. PMC25255, Figure 8
Pathway figure: Role of Win1 in controlling the fission yeast stress-activated Sty1 MAPK
